Menaquinone biosynthesis in Neisseria gonorrhoeae (strain ATCC 700825 / FA 1090)

Class: Quinol/quinone metabolism

Sub-pathway: menaquinol from 1,4-dihydroxy-2-naphthoate
Step 2 of 2: Ubiquinone/menaquinone biosynthesis C-methyltransferase UbiE, gene ubiE (NGO_0321), UniProt Q5F9R9, EC 2.1.1.163, 2.1.1.201
  a 2-demethylmenaquinol + S-adenosyl-L-methionine = a menaquinol + S-adenosyl-L-homocysteine + H(+) [RHEA:42640]
  a 2-methoxy-6-(all-trans-polyprenyl)benzene-1,4-diol + S-adenosyl-L-methionine = a 5-methoxy-2-methyl-3-(all-trans-polyprenyl)benzene-1,4-diol + S-adenosyl-L-homocysteine + H(+) [RHEA:28286]
  Evidence for the pathway: by sequence model
